Organism: Homo sapiens
Category: Metabolic

## Compounds and other labels in the diagram
Amino acids; Protein

Pathway: Acacia pollen Drug Metabolism (SMP0128774)